Automatic matches of the figure's words to Homo sapiens gene names (unchecked): PPARGC1A, SIRT1, HIF1A, EPAS1, HIF3A, ARNT, ARNT2, BMAL1, PRKAA1, PRKAA2, PRKAB1, PRKAB2, PRKAG1, PRKAG2, PRKAG3, GABPA, NFE2L2, SOD1, SOD2, SOD3, IL13, TNF, IL6

Caption: Nicotinamide adenine dinucleotide (NAD+) exerts beneficial effects on CVDs by regulating metabolism, maintaining redox homeostasis and modulating immune responses. The NAD+ coenzyme is reduced to NADH during glycolysis, fatty acid β-oxidation and the tricarboxylic acid (TCA) cycle. NAD+ can regulate mitochondrial biogenesis through the SIRT1/PGC1α pathway and enhance autophagy through the SIRT1/AMPK/HIF pathway. These effects of NAD+ in metabolism contribute to its invention potential for CVDs treatment. The balance of NAD+ and NADH is a key component of the redox state of a cell. NAD+ can exert antioxidant effects by activating SIRTs to regulate FOXOs, NRF2, SOD and GSH, thus countering oxidative stress in CVDs. NAD+ can also suppress the central immune pathway and regulate T-cell homeostasis to exert immunomodulatory effects, which might be beneficial as a treatment of CVDs. AMPK, adenosine monophosphate-activated protein kinase; CVDs, cardiovascular diseases; FOXOs, class O of forkhead box family; GSH, glutathione; HIF, hypoxia inducible factors; NRF2, nuclear factor E2-related factor 2; PGC1α, peroxisome proliferator-activated receptor γ (PPARγ) coactivator 1α; ROS, reactive oxygen species; SOD, superoxide dismutase.
Paper: The effects of nicotinamide adenine dinucleotide in cardiovascular diseases: Molecular mechanisms, roles and therapeutic potential. Xiaokai Zhang, et al. Genes Dis. 2022 Jul;9(4):959-972. PMC9170600, F2
Pathway figure: Effects of nicotinamide adenine dinucleotide in cardiovascular diseases: Molecular mechanisms, roles and therapeutic potential
